FLT3-ITD in AML
Organism: Homo sapiens
SIGNOR pathway: SIGNOR-FIIA

Causal relations, from stimulus to outcome:
FLT3LG (Fms-related tyrosine kinase 3 ligand) [extracellular] up-regulates FLT3 [receptor] by binding.
  Evidence (PMID 12681969; Homo sapiens, leukemia cell): Flt3 is activated by binding of its natural flt3-ligand (flt3-l),

NOTCH (protein family: NOTCH1, NOTCH2, NOTCH4, NOTCH3) [receptor] increases the expression of HES1 [nuclear factor] by transcriptional regulation (indirect).
  Evidence (PMID 32195003; Homo sapiens): Notch signaling is initiated by the interaction of Notch ligands and receptors on adjacent cells, which further triggers two proteolytic cleavage events. The first cleavage releases a functional extracellular domain (NECD); the second cleavage, mediated by γ-secretase, releases the intracellular domain (NICD) into the cytoplasm. The NICD then translocates to the nucleus, binds to the transcription factor CBF/Su (H)/LAG-2 (CSL), and recruits Mastermind-like protein 1 and p300/CBP to induce transcription of Notch target genes, including Hes1, p21, Akt, cyclin D1, and mTOR

PIM1 (Serine/threonine-protein kinase pim-1) up-regulates the quantity of FLT3 [receptor] by phosphorylation at Tyr591 (SSDNEYFyVDFREYE).
  Evidence (PMID 24040307; Homo sapiens, MOLM-14 cell): Pim-1 Kinase Phosphorylates and Stabilizes 130 kDa FLT3 and Promotes Aberrant STAT5 Signaling in Acute Myeloid Leukemia with FLT3 Internal Tandem Duplication[...]Pim-1 inhibition also decreased phosphorylation of FLT3 at tyrosine 591 and of STAT5, and expression of Pim-1 itself, consistent with inhibition of the FLT3-ITD-STAT5 signaling pathway.

PIM1 up-regulates the activity of MYC [nuclear factor] by phosphorylation.
  Evidence (PMID 25280219; Homo sapiens): FLT3-ITD kinase may regulate c-MYC through STAT5-induced enhancement of PIM kinases (Choudhary et al., 2009), which can modulate c-MYC stability and activity via phosphorylation (van der Lugt et al., 1995s). This is supported by the observation that FLT3-ITD CD34+ cells showed higher PIM activity compared to cells expressing FLT3-WT, indicated by increased expression of the PIM targets including p-BAD (Ser112), p-4EBP1 (Thr37/46), and p-c-MYC (Ser62) (Figure 6C); and by the observation that siRNA-mediated inhibition of PIM1, but not PIM2, expression resulted in significantly decreased p-c-MYC (Ser62), c-MYC, and SIRT1 expression in MV4-11 cells

RELA (Transcription factor p65) [nuclear factor] down-regulates the activity of NCOR2 [nuclear factor] by relocalization.
  Evidence (PMID 14982881; Mus musculus): Furthermore, overexpression of Flt3-ITD led to a partial relocalization of SMRT protein from the nucleus to the cytoplasm. This indicates that shuttling of p65 was necessary for Flt3-ITD-mediated SMRT nuclear export.

FLT3 (Receptor-type tyrosine-protein kinase FLT3) [receptor] down-regulates the activity of NCOR2 [nuclear factor] by relocalization (indirect).
  Evidence (PMID 14982881; Mus musculus): We report here that the Flt3-ITD interferes with the transcriptional and biologic action of the PLZF transcriptional repressor. In the presence of Flt3-ITD, PLZF-SMRT interaction was reduced, transcriptional repression by PLZF was inhibited, and PLZF-mediated growth suppression of leukemia cells was partially blocked. Furthermore, overexpression of Flt3-ITD led to a partial relocalization of SMRT protein from the nucleus to the cytoplasm.

FLT3 [receptor] up-regulates the activity of ERK1/2 (protein family) (indirect).
  Evidence (PMID 14981546; Mus musculus): These data confirm previous findings that FLT3 receptors with ITD mutations efficiently trigger the activation of ERK, STAT5 and Akt in the absence of FL stimulation.

FLT3 [receptor] up-regulates the activity of STAT5A [nuclear factor] by phosphorylation.
  Evidence (PMID 12796379; Mus musculus, BA/F3 cell): FLT3-ITDs induced a strong activation of STAT5. FLT3-ITD mutants induce an autophosphorylation of the receptor, interleukin 3-independent growth in Ba/F3 cells, and a strong STAT5 and mitogen-activated protein kinase (MAPK) activation.

FLT3 [receptor] increases the expression of FZD4 [receptor] by transcriptional regulation (indirect).
  Evidence (PMID 15650056; Mus musculus, 32D cell): AML-typical Flt3 mutations induce the expression of Frizzled-4 on the mRNA and protein level, mimicking the effects of IL-3.

FLT3 [receptor] up-regulates the activity of SHC1 by phosphorylation.
  Evidence (PMID 15769897; Mus musculus, 32D cell): we observed constitutive activation of Erk-1 and Erk-2, Akt, and of Shc by both Flt3-ITD and Flt3-D835Y

FLT3 [receptor] down-regulates the activity of ZBTB16 [nuclear factor] (indirect).
  Evidence (PMID 14982881; Mus musculus, HEK-293T cell): We report here that the Flt3-ITD interferes with the transcriptional and biologic action of the PLZF transcriptional repressor. In the presence of Flt3-ITD, PLZF-SMRT interaction was reduced, transcriptional repression by PLZF was inhibited, and PLZF-mediated growth suppression of leukemia cells was partially blocked. Furthermore, overexpression of Flt3-ITD led to a partial relocalization of SMRT protein from the nucleus to the cytoplasm.

FLT3 [receptor] up-regulates the activity of RAC1 (indirect).
  Evidence (PMID 18192505; Mus musculus): Inhibition of FLT3/ITD leads to a small decrease in RAC1 activity

FLT3 [receptor] down-regulates the activity of PTPRJ [receptor] (indirect).
  Evidence (PMID 22438257; Mus musculus): Taken together, the described findings supported the notion that FLT3 ITD causes reduced DEP-1 activity compared with cells expressing WT FLT3 rather than alterations in mRNA or protein levels.

FLT3 [receptor] up-regulates the activity of AKT (protein family) by phosphorylation.
  Evidence (PMID 14981546; Mus musculus, BA/F3 cell): These data confirm previous findings that FLT3 receptors with ITD mutations efficiently trigger the activation of ERK, STAT5 and Akt in the absence of FL stimulation.

FLT3 [receptor] increases the expression of PARP1 [nuclear factor] by transcriptional regulation (indirect).
  Evidence (PMID 21228325; Mus musculus): Interestingly, quantitative RT-PCR analysis demonstrated a 2-fold increase in PARP-1 expression. Western blotting analysis of protein nuclear extracts from FLT3/ITD B-cells confirmed that PARP1 was up-regulated, compared with wild-type controls

FLT3 [receptor] represses the expression of PTPN6 by transcriptional regulation (indirect).
  Evidence (PMID 15574429; Homo sapiens): Expression of FLT3/ITD induces down-regulation of SHP-1 expression and activity

FLT3 [receptor] represses the expression of CEBPA [nuclear factor] by transcriptional regulation (indirect).
  Evidence (PMID 14592841; Mus musculus): Thus, induction of C/EBPα and PU.1 expression is inhibited in 32D cells due to the expression of FLT3/ITD

MYC (Myc proto-oncogene protein) [nuclear factor] increases the expression of USP22 by transcriptional regulation (indirect).
  Evidence (PMID 26049753; Homo sapiens): USP22 expression was regulated by c-MYC and contributed to c-MYC mediated reduction in SIRT1 polyubiquitination and degradation. USP22 directly interacted with and removing polyubiquitin chains from SIRT1 to increase SIRT1 protein stabilization and expression. These results support a role for USP22 in MYC-mediated increase in SIRT1 protein stabilization, and indicate that FLT3-ITD, c-MYC and USP22 form an oncogenic network that enhances SIRT1 expression and activity in leukemic cells.

HES1 (Transcription factor HES-1) [nuclear factor] represses the expression of FLT3 [receptor] by transcriptional regulation.
  Evidence (PMID 25234168; Mus musculus): We then found that Hes1 directly bound to the promoter region of the FMS-like tyrosine kinase 3 (FLT3) gene and downregulated the promoter activity.

NCOR2 (Nuclear receptor corepressor 2) [nuclear factor] up-regulates SNW1 by binding.
  Evidence (PMID 10713164; Homo sapiens, myoblast, muscle; Ncor2 is a Skip corepressor): Protein-protein interaction assays demonstrated interaction between skip and the corepressor smrt.

PTPRJ (Receptor-type tyrosine-protein phosphatase eta) [receptor] down-regulates PI3K (complex) by dephosphorylation.
  Evidence (PMID 18348712; Homo sapiens): As reduction of pi3k activity by cd148 or shp-1 [32] is not large (2540%), it is likely that these ptps may function as modulators of the pi3k pathway rather than suppressors.

FZD4 (Frizzled-4) [receptor] up-regulates the activity of DVL1 by binding.
  Evidence (PMID 27096005; Homo sapiens): Through study of FZD4 and its associated ligand Norrin, we report that a minimum of three residues distal to the KTXXXW motif in the C-terminal tail of Frizzled-4 are essential for DVL recruitment and robust Lef/Tcf-dependent transcriptional activation in response to Norrin.

PTPN6 (Tyrosine-protein phosphatase non-receptor type 6) down-regulates EGFR [receptor] by dephosphorylation at Tyr1197 (STAENAEyLRVAPQS).
  Evidence (PMID 9733788; Homo sapiens): The sh2-domain ptpase shp-1 binds to and dephosphorylates autophosphorylated egfr and may participate in modulation of egfr signaling in epithelial cells. Reduced shp-1 binding to the egfr y1173f mutant resulted in a reduced receptor dephosphorylation by coexpressed shp-1 and less interference with egf-dependent mitogen-activated protein kinase stimulation.

SHC1 (SHC-transforming protein 1) up-regulates the activity of ERK1/2 (protein family) (indirect).
  Evidence (PMID 17673906; Mus musculus, NIH-3T3 cell): We report that upon TGF__ stimulation, the activated TGF__ type I receptor (T_RI) recruits and directly phosphorylates ShcA proteins on tyrosine and serine. This dual phosphorylation results from an intrinsic T_RI tyrosine kinase activity that complements its well_defined serine_threonine kinase function. TGF___induced ShcA phosphorylation induces ShcA association with Grb2 and Sos, thereby initiating the well_characterised pathway linking receptor tyrosine kinases with Erk MAP kinases.

RAC1 (Ras-related C3 botulinum toxin substrate 1) up-regulates the activity of MAPK8 by binding.
  Evidence (PMID 22252525; Homo sapiens): The mechanism by which pak1 induced cancer growth might involve activation of jnk in the non-canonical wnt pathway, frizzled uses galfaq or galfai and gbetagamma dimers to activate phospholipase c (plc), resulting in protein kinase c (pkc) activation and calcium mobilization that regulates the transcription factor nfat, and frizzled also signals through the small gtpases rho and rac to c-jun n-terminal kinase (jnk), which activates the ap1 transcription factor.

SNW1 (SNW domain-containing protein 1) up-regulates NOTCH1 by binding.
  Evidence (PMID 11404076; Homo sapiens): We find that Notch 3 IC, like Notch 1 IC, can bind the SKIP and PCAF proteins

USP22 (Ubiquitin carboxyl-terminal hydrolase 22) stabilizes SIRT1 by deubiquitination.
  Evidence (PMID 26049753; Homo sapiens): USP22 expression was regulated by c-MYC and contributed to c-MYC mediated reduction in SIRT1 polyubiquitination and degradation. USP22 directly interacted with and removing polyubiquitin chains from SIRT1 to increase SIRT1 protein stabilization and expression. These results support a role for USP22 in MYC-mediated increase in SIRT1 protein stabilization, and indicate that FLT3-ITD, c-MYC and USP22 form an oncogenic network that enhances SIRT1 expression and activity in leukemic cells.

ERK1/2 (protein family: MAPK3, MAPK1) stabilizes MYC [nuclear factor] by phosphorylation at Ser62 (LLPTPPLsPSRRSGL).
  Evidence (PMID 11018017; Rattus norvegicus, embryonic fibroblast): Phosphorylation of Ser 62 is required for Ras-induced stabilization of Myc, likely mediated through the action of ERK.

AKT (protein family: AKT1, AKT2, AKT3) down-regulates FOXO (protein family) [nuclear factor] by phosphorylation.
  Evidence (PMID 21798082; Homo sapiens): Akt inactivates protein degradation by phosphorylating and thus repressing the transcription factors of the foxo family, and stimulates protein synthesis via the mammalian target of rapamycin (mtor) and glycogen synthase kinase 3b (gsk3b).

AKT (protein family) up-regulates MTOR (indirect).
  Evidence (PMID 12782654; Homo sapiens, muscle, skeletal muscle): It was shown recently that akt activates mtor through direct phosphorylation of tsc2 the serine/threonine kinase akt is an upstream positive regulator of the mammalian target of rapamycin (mtor). However, the mechanism by which akt activates mtor is not fully understood. The known pathway by which akt activates mtor is via direct phosphorylation and tuberous sclerosis complex 2 (tsc2), which is a negative regulator of mtor.

PARP1 (Poly [ADP-ribose] polymerase 1) [nuclear factor] down-regulates Apoptosis (phenotype) (indirect).
  Evidence (PMID 11907276; Mus musculus): Caspase-3 cleaves parp-1. During cd95-mediated apoptosis proteolytic inactivation of parp-1 by caspases prevents atp depletion and thereby ensures the execution of the apoptotic process

STAT5A (Signal transducer and activator of transcription 5A) [nuclear factor] up-regulates Proliferation (phenotype) (indirect).
  Evidence (PMID 10072077; Homo sapiens): Here, we demonstrate that, while lymphoid development is normal, Stat5a/b mutant peripheral T cells are profoundly deficient in proliferation and fail to undergo cell cycle progression or to express genes controlling cell cycle progression

STAT5A [nuclear factor] increases the expression of PIM (protein family) by transcriptional regulation (indirect).
  Evidence (PMID 29507660; Homo sapiens, MV4-11 cell): FLT3-ITD is the most frequent tyrosine kinase mutation in acute myeloid leukemia (AML) associated with poor prognosis. We previously reported that activation of STAT5 confers resistance to PI3K/Akt inhibitors on the FLT3-ITD-positive AML cell line MV4-11 and 32D cells driven by FLT3-ITD (32D/ITD) but not by FLT3 mutated in the tyrosine kinase domain (32D/TKD). Here, we report the involvement of Pim kinases expressed through STAT5 activation in acquisition of this resistance.

STAT5A [nuclear factor] increases the expression of RAD51 by transcriptional regulation.
  Evidence (PMID 15626738; Mus musculus): FLT3-ITD-TKD dual mutants induce hyperactivation of STAT5 and up-regulation of its downstream targets Bcl-x(L) and RAD51 in Ba/F3 cells

STAT5A [nuclear factor] increases the expression of CDKN1A by transcriptional regulation (indirect).
  Evidence (PMID 15003515; Mus musculus): Flt3 Mutation Activates p21WAF1/CIP1 Gene Expression Through the Action of STAT5. Co-transfection of p21 promoter-luciferase constructs with Flt3-ITD plasmid into K562 and BaF3 cells results in the induction of p21 promoter activity and a -692/-684 STAT site is important for the induction. STAT5a binds specifically to this element and Flt3-ITD enhances the protein binding to this site.

STAT5A [nuclear factor] increases the expression of BCL2L1 by transcriptional regulation.
  Evidence (PMID 15626738; Mus musculus): FLT3-ITD-TKD dual mutants induce hyperactivation of STAT5 and up-regulation of its downstream targets Bcl-x(L) and RAD51 in Ba/F3 cells

CEBPA (CCAAT/enhancer-binding protein alpha) [nuclear factor] increases the expression of SPI1 [nuclear factor] by transcriptional regulation.
  Evidence (PMID 14592841; Mus musculus): Activation of C/EBPα induces PU.1 expression, cell cycle arrest, and differentiation in 32D cells expressing FLT3/ITD

ZBTB16 (Zinc finger and BTB domain-containing protein 16) [nuclear factor] up-regulates Apoptosis (phenotype) (indirect).
  Evidence (PMID 9710637; Mus musculus, 32D cell): PLZF overexpression leads to apoptosis.

ZBTB16 [nuclear factor] down-regulates Proliferation (phenotype) (indirect).
  Evidence (PMID 9710637; Mus musculus, 32D cell): PLZF expression in 32DG/GM cells is associated with growth suppression and G1 arrest.

EGFR (Epidermal growth factor receptor) [receptor] up-regulates PI3K (complex) by binding.
  Evidence (PMID 26918608; Homo sapiens, MCF-7 cell, breast cancer cell): P85alpha promotes nucleolin transcription and subsequently enhances EGFR mRNA stability and EGF-induced malignant cellular transformation.

DVL1 (Segment polarity protein dishevelled homolog DVL-1) up-regulates the activity of CTNNB1 by binding.
  Evidence (PMID 15735151; Homo sapiens): Activated DVL binds and inhibits the phosphorylation of beta-catenin by GSK3B, blocking beta-catenin degradation so that beta catenin accumulates and translocates to the nucleus, where it interacts with the t cell specific factor (tcf)/lymphoid enhancer binding factor 1 (lef-1) transcription factor and induces the transcription of target genes such as c-jun, c-myc, and cyclin d1.

MTOR (Serine/threonine-protein kinase mTOR) up-regulates Proliferation (phenotype) (indirect).
  Evidence (PMID 20508131; Homo sapiens, HEK-293 cell): The mammalian target of rapamycin complex 1 (mTORC1) integrates mitogen and nutrient signals to control cell proliferation and cell size.

MAPK8 (Mitogen-activated protein kinase 8) up-regulates SIRT1 by phosphorylation at Ser27 (ADREAASsPAGEPLR), Ser47 (DGPGLERsPGEPGGA), Thr530 (YLSELPPtPLHVSED).
  Evidence (PMID 20027304; Homo sapiens; This phosphorylation increased sirt1 nuclear localization): Human sirt1 was phosphorylated by jnk1 on three sites: ser27, ser47, and thr530 and this phosphorylation of sirt1 increased its nuclear localization and enzymatic activity. Surprisingly, jnk1 phosphorylation of sirt1 showed substrate specificity resulting in deacetylation of histone h3, but not p53.

NOTCH1 (Neurogenic locus notch homolog protein 1) increases the expression of HES1 [nuclear factor] by transcriptional regulation (indirect).
  Evidence (PMID 19165418; Homo sapiens): Several lines of evidence have suggested that these genes are indeed direct notch target genes: a) the promoters of hes1, hes5 and hes7 as well as hey1, hey2 and heyl subfamily of hes, related with yrpw motif) can be activated by a constitutive active form of notch1.

NOTCH1 up-regulates Differentiation (phenotype) (indirect).
  Evidence (PMID 18342499; Homo sapiens): Genetic ablation or activation of the pathway reveals that Notch signalling promotes differentiation of the hair follicle, sebaceous gland and interfollicular epidermal lineages

RAD51 (DNA repair protein RAD51 homolog 1) up-regulates DNA_repair (phenotype) (indirect).
  Evidence (PMID 27660832): Rad51 is a key component of homologous recombination (HR) to repair DNA double-strand breaks and it forms Rad51 recombinase filaments of broken single-stranded DNA to promote HR. In addition to its role in DNA repair and cell cycle progression, Rad51 contributes to the reprogramming process during the generation of induced pluripotent stem cells

BCL2L1 (Bcl-2-like protein 1) down-regulates Apoptosis (phenotype) (indirect).
  Evidence (PMID 9393856; Mus musculus, FL5.12 cell): Bcl-xL Expression Prevents Cytochrome c Redistribution and Subsequent Mitochondrial Depolarization during Apoptosis. Bcl-xL expression prevented both cytochrome c redistribution and mitochondrial membrane depolarization. In contrast, zVAD treatment could not prevent either cytochrome c redistribution or mitochondrial membrane depolarization in control transfectants withdrawn from IL-3. Thus, cytochrome c redistribution from mitochondria is an early apoptotic event that precedes mitochondrial membrane depolarization. Bcl-xL expression functions to inhibit both of these events. In at least some forms of cell death, the ability of Bcl-xL to regulate these mitochondrial events cannot be mimicked by caspase inhibition

SIRT1 (NAD-dependent protein deacetylase sirtuin-1) destabilizes TP53 [nuclear factor] by deacetylation.
  Evidence (PMID 25280219; Homo sapiens): SIRT1 overexpression was associated with down-modulation of p53 activity in FLT3-ITD AML CD34+ cells. SIRT1 can negatively regulate p53 by deacetylating several lysine sites

PI3K (complex: PIK3R1, PIK3CA) up-regulates the activity of AKT (protein family) by phosphorylation.
  Evidence (PMID 15526160; Homo sapiens): C-Kit promotes survival via PI3-kinase-dependent activation of Akt and phosphorylation of Bad, a pro-apoptotic molecule, at S136 in vivo.

PIM (protein family: PIM1, PIM3, PIM2) down-regulates BAD by phosphorylation at Ser118 (GRELRRMsDEFVDSF).
  Evidence (PMID 10837473; Homo sapiens): Similar to pim1, pim2 phosphorylates bad, which antagonizes the pro-apoptotic function of bax

SPI1 (Transcription factor PU.1) [nuclear factor] up-regulates Differentiation (phenotype) (indirect).
  Evidence (PMID 12130514; Mus musculus, myeloid progenitor cell): The transcription factor PU.1 is required for normal blood cell development. PU.1 regulates the expression of a number of crucial myeloid genes, such as the macrophage colony-stimulating factor (M-CSF) receptor, the granulocyte colony-stimulating factor (G-CSF) receptor, and the granulocyte-macrophage colony-stimulating factor (GM-CSF) receptor. Myeloid cells derived from PU.1(-/-) mice are blocked at the earliest stage of myeloid differentiation, similar to the blast cells that are the hallmark of human acute myeloid leukemia (AML). These facts led us to hypothesize that molecular abnormalities involving the PU.1 gene could contribute to the development of AML.

FOXO (protein family: FOXO6, FOXO3, FOXO4, FOXO1) [nuclear factor] up-regulates Apoptosis (phenotype) (indirect).
  Evidence (PMID 14976264; Homo sapiens, HEK-293 cell): Sirt1 inhibited foxo3's ability to induce cell death.

FOXO (protein family) [nuclear factor] down-regulates Proliferation (phenotype) (indirect).
  Evidence (PMID 14976264; Homo sapiens, HEK-293 cell): Sirt1 increased foxo3's ability to induce cell cycle arrest and resistance to oxidative stress

CTNNB1 (Catenin beta-1) up-regulates Proliferation (phenotype) (indirect).
  Evidence (PMID 18697834; Homo sapiens): we showed that β-catenin, a key component of the canonical Wnt-signalling cascade, is present in quiescent satellite cells in the inactive form, but subsequently becomes activated following satellite-cell activation. This observation suggests that the proliferation initiated by the Wnt-signalling cascade does not have to rely on transcription of β-catenin, but rather on activation of this protein, which is already present within the quiescent satellite cells.

BAD (Bcl2-associated agonist of cell death) up-regulates Apoptosis (phenotype) (indirect).
  Evidence (PMID 23725574; Homo sapiens, NCI-H292 cell, NCI-H1299 cell, A-549 cell, NCI-H460 cell, SK-MES-1 cell): Our data suggested that increased expression of BAD enhance apoptosis and has negative influence on cell proliferation and tumor growth in NSCLC. Bad is a new potential target for tumor interventions.

BAD down-regulates Proliferation (phenotype) (indirect).
  Evidence (PMID 23725574; Homo sapiens, NCI-H292 cell, NCI-H1299 cell, A-549 cell, NCI-H460 cell, SK-MES-1 cell): Our data suggested that increased expression of BAD enhance apoptosis and has negative influence on cell proliferation and tumor growth in NSCLC. Bad is a new potential target for tumor interventions.

TP53 (Cellular tumor antigen p53) [nuclear factor] up-regulates Apoptosis (phenotype) (indirect).
  Evidence (PMID 24212651; Homo sapiens): P53 is a nuclear transcription factor with a pro-apoptotic function

TP53 [nuclear factor] down-regulates Proliferation (phenotype) (indirect).
  Evidence (PMID 7667317; Homo sapiens, fibroblast): P53 controls both the G2/M and the G1 cell cycle checkpoints and mediates reversible growth arrest in human fibroblasts

Genes: AKT1, AKT2, AKT3, BAD, BCL2L1, CDKN1A, CEBPA, CTNNB1, DVL1, EGFR, FLT3, FLT3LG, FOXO1, FOXO3, FOXO4, FOXO6, FZD4, HES1, MAPK1, MAPK3, MAPK8, MTOR, MYC, NCOR2, NOTCH1, NOTCH2, NOTCH3, NOTCH4, PARP1, PIK3CA, PIK3R1, PIM1, PIM2, PIM3, PTPN6, PTPRJ, RAC1, RAD51, RELA, SHC1, SIRT1, SNW1, SPI1, STAT5A, TP53, USP22, ZBTB16